Disease: CCM
Species: Homo sapiens
Database: PhosphoSitePlus disease-associated sites

Proteins with other changes (1):
- CCM2 (CCM2 scaffold protein): S238-p mutation of site (phosphorylation site); PMID 24466005
